MNXR184908: reaction in the MetaNetX namespace

Reaction: (R)-octopamine + H2O = tyramine + L-ascorbate + O2
Not balanced or not checked.
Compounds:
- (R)-octopamine (MNXM3679; chebi:141486), C8H12NO2, charge 1, SMILES [NH3+]C[C@H](O)C1=CC=C(O)C=C1
- H2O (WATER; mnx:WATER), H2O, charge 0, SMILES [H]O[H]
- tyramine (MNXM603; chebi:327995), C8H12NO, charge 1, SMILES [NH3+]CCC1=CC=C(O)C=C1
- L-ascorbate (MNXM727871; chebi:38290), C6H7O6, charge -1, SMILES O=C1O[C@H]([C@@H](O)CO)C([O-])=C1O
- O2 (MNXM735438; chebi:15379), O2, charge 0, SMILES O=O
EC numbers: 1.14.17.-

The same reaction in each source database:
- ModelSEED rxn43003: O2 + L-Ascorbate + H+ + Tyramine = H2O + Octopamine
